ZIKV entry, replication and interaction with cellular pathways in target cell
Complementary Mechanisms Potentially Involved in the Pathology of Zika Virus. Chet Raj Ojha, et al. Front Immunol. 2018;9:2340. PMC6196287, Figure 1

ZIKV entry, replication and interaction with cellular pathways in target cell. ZIKV enters the cell either via clathrin-mediated or receptor-mediated endocytosis. The acidic environment in the endosome induces viral fusion releasing genomic RNA. Viral RNA is subsequently translated into a polyprotein which is further processed by host and viral-encoded proteins. Flavivirus replication complex is assembled in close vicinity to endoplasmic reticulum (ER) membrane. Following viral replication, packaging occurs on the surface of the ER and the resultant immature virions are translocated to the Golgi complex where furin-mediated cleavage of prM to M generates mature virus that are released via exocytosis. ZIKV activates TLR3 () and the autophagy pathway (), which may potentially mediate viral replication and survival within the cells. Exosomes released from infected cells have been reported to contain ZIKV proteins including NS1 (). Flaviviruses manipulate the unfolded protein response (UPR) pathways in host by activation of one or more arms of the UPR which may lead to DNA repair, cell homeostasis or apoptosis (). Green arrow indicates upregulation of the step in the pathway and red line indicates inhibition of the step in the pathway or viral replication.

Candidate Homo sapiens genes, from OCR of the figure and alias matching: CLTA, CLTB, CXCL8, PPBP, CXCL6, CLTC, PF4, CXCL14, CXCL13, CXCL11, CXCL5, CXCL3, IFNK, CXCL1, CXCL2, IFNA21, IFNB1, IFNW1, EIF2AK3, TLR3, CXCL12, IFNA13, IFNA14, CXCL10, IFNA10, IFNA4, IFNA5, IFNA6, CXCL9, IFNA8, IFNA17, IFNA7, IFNA2, IFNA1, IFNA16
